MNXR119035: lipoyl synthase

Reaction: 2 5'-deoxyadenosine + 2 an oxidized [2Fe-2S] ferredoxin + 2 L-methionine + a [pyruvate dehydrogenase E2 protein] N6-lipoyl-L-lysine + 2 an unsulfurated [sulfur carrier] = 2 S-adenosyl-L-methionine + a [pyruvate dehydrogenase E2 protein] N6-octanoyl-L-lysine + 2 a sulfurated [sulfur carrier] + 2 a reduced [2Fe-2S] ferredoxin
Not balanced or not checked.
Compounds:
- 5'-deoxyadenosine (MNXM1103313; chebi:17319), C10H13N5O3, charge 0, SMILES C[C@H]1O[C@@H](N2C=NC3=C2N=CN=C3N)[C@H](O)[C@@H]1O
- an oxidized [2Fe-2S] ferredoxin (MNXM20146; metacycM:Oxidized-2Fe-2S-Ferredoxins), Fe2S2*8, charge 2, SMILES [*][*][Fe+3]1([*][*])[S-2][Fe+3]([*][*])([*][*])[S-2]1
- L-methionine (MNXM738804; chebi:57844), C5H11NO2S, charge 0, SMILES CSCC[C@H]([NH3+])C(=O)[O-]
- a [pyruvate dehydrogenase E2 protein] N6-lipoyl-L-lysine (MNXM9070; metacycM:Pyruvate-dehydrogenase-lipoate), C15H26N2O2S2*2, charge 0, SMILES [*]CC(=O)C(CCCCNC(=O)CCCC[C@H]1CCSS1)N[*]
- an unsulfurated [sulfur carrier] (MNXM96151; metacycM:Unsulfurated-Sulfur-Acceptors), H4*, charge 0, SMILES [H][*]([H])([H])[H]
- S-adenosyl-L-methionine (MNXM1363767; chebi:59789), C15H23N6O5S, charge 1, SMILES C[S+](CC[C@H]([NH3+])C(=O)[O-])C[C@H]1O[C@@H](N2C=NC3=C2N=CN=C3N)[C@H](O)[C@@H]1O
- a [pyruvate dehydrogenase E2 protein] N6-octanoyl-L-lysine (MNXM147959; metacycM:a-pyruvate-dehydrogenase-E2-protein-Nsup), C15H28N2O2*2, charge 0, SMILES [*]CC(=O)C(CCCCNC(=O)CCCCCCC)N[*]
- a sulfurated [sulfur carrier] (MNXM162398; metacycM:Sulfurated-Sulfur-Acceptors), H4S*, charge 0, SMILES [H]S[*]([H])([H])[H]
- a reduced [2Fe-2S] ferredoxin (MNXM21524; metacycM:Reduced-2Fe-2S-Ferredoxins), Fe2S2*8, charge 1, SMILES [*][*][Fe+2]1([*][*])[S-2][Fe+3]([*][*])([*][*])[S-2]1
EC numbers: 2.8.1.8 (lipoyl synthase)

The same reaction in each source database:
- MetaCyc RXN-14957: 2 S-adenosyl-L-methionine + a [pyruvate dehydrogenase E2 protein] N6-octanoyl-L-lysine + 2 a sulfurated [sulfur carrier] + 2 a reduced [2Fe-2S] ferredoxin => a [pyruvate dehydrogenase E2 protein] N6-lipoyl-L-lysine + 2 L-methionine + 2 5'-deoxyadenosine + 2 an unsulfurated [sulfur carrier] + 2 an oxidized [2Fe-2S] ferredoxin
- ModelSEED rxn42726: 2 S-Adenosyl-L-methionine + 2 Reduced-2Fe-2S-Ferredoxins + 2 Sulfurated-Sulfur-Acceptors + a-pyruvate-dehydrogenase-E2-protein-Nsup = 2 L-Methionine + 2 5'-Deoxyadenosine + 2 Oxidized-2Fe-2S-Ferredoxins + Pyruvate-dehydrogenase-lipoate + 2 Unsulfurated-Sulfur-Acceptors
